A KEGG ortholog group

[Pathways]
* Base excision repair (map03410)
* Apoptosis (map04210)

[Functional classification]
* KEGG Orthology (KO) > Brite Hierarchies > Protein families: genetic information processing > DNA repair and recombination proteins
* DNA repair and recombination proteins > Eukaryotic type > SSBR (single strand breaks repair) > BER (base exicision repair) > Other BER factors

Name of this ortholog: protein mono-ADP-ribosyltransferase 3/4
KEGG ortholog K10798
Symbol: PARP3_4
EC: 2.4.2.-

[Genes in model organisms]
* Homo sapiens (human): PARP2, PARP3, PARP1, PARP4
* Mus musculus (house mouse): Parp3, Parp4
* Caenorhabditis elegans (nematode): parp-2
* Arabidopsis thaliana (thale cress): PARP2, AT5G22470
* Rattus norvegicus (rat): Parp2, Parp3, Parp4
* Danio rerio (zebrafish): parp2, parp3, parp4
* Oryza sativa japonica (Japanese rice): ADPRT-3

[Cross-references]
* GO: 1990404

[References]
* Rouleau M et al. PARP-3 associates with polycomb group bodies and with components of the DNA damage repair machinery. J Cell Biochem 100:385-401 (2007) doi:10.1002/jcb.21051
* Augustin A et al. PARP-3 localizes preferentially to the daughter centriole and interferes with the G1/S cell cycle progression. J Cell Sci 116:1551-62 (2003) doi:10.1242/jcs.00341
